Organism: Homo sapiens

Regulation collected from pathway and interaction resources:
- AR (Androgen receptor) regulates transcription of [this gene product] [HTRIdb; PMID 20610535]
- POU3F1 (POU domain, class 3, transcription factor 1) represses transcription of [this gene product] [ExTRI, GEREDB, NTNU.Curated; PMID 17195013]
- Transcription factors without a cited paper, each regulates transcription of [this gene product]: JUN [HOCOMOCO, RegNetwork, TRED, DoRothEA confidence C]
- hsa-miR-4270 targets the mRNA of [this gene product] [miRTarBase; PMID 33024586]

Intercellular roles and location: ecm, ecm regulator, extracellular, intracellular, receptor, secreted, secreted enzyme, secreted peptidase

Target: MMP19
Identifier: Q99542
Protein name: Matrix metalloproteinase-19